Fisetinidol-4beta-ol <=> Fustin
KEGG reaction R08001

## Equation
Fisetinidol-4beta-ol <=> Fustin

## Compounds
Fustin (C01378, C15H12O6)
Fisetinidol-4beta-ol (C09736, C15H14O6)

## Substrate-product pairs
Fustin / Fisetinidol-4beta-ol (RC00235)

## Pathways
Flavonoid biosynthesis (map00941)
